Regulon: FapR regulon
Organism: Bacillus halodurans C-125
Source: RegPrecise 3
Regulator type: Transcription factor
Regulation mode: repressor
Size: 9 genes in 4 operons
Method: comparative genomics reconstruction; positions are relative to the first gene's start codon
Biological process: Fatty acid biosynthesis
Effector: Malonyl-CoA
Regulator family: FapR
Regulator locus tag: BH2494
Regulog: FapR - Bacillales

Regulated operons:
Operon fabI
  Site: TAATTAGGACCAAGTA at -63 (score 4.3)
  fabI (BH2843): Enoyl-[acyl-carrier-protein] reductase [NADH] (EC 1.3.1.9)
Operon fabHB
  Site: AAATTAGTACCAGATC at -65 (score 4.6)
  fabHB (BH0764): 3-oxoacyl-[acyl-carrier-protein] synthase III (EC 2.3.1.41)
Operon fabHA-fabF
  Site: TAGTAGGTACTAATAA at -69 (score 4.1)
  fabHA (BH2883): 3-oxoacyl-[acyl-carrier-protein] synthase, KASIII (EC 2.3.1.41)
  fabF (BH2882): 3-oxoacyl-[acyl-carrier-protein] synthase, KASII (EC 2.3.1.41)
Operon fapR-plsX-fabD-fabG-acpA
  Site: CTCTTAGTACCTAGTC at -110 (score 4.6)
  fapR (BH2494): Transcriptional regulator of fatty acid biosynthesis
  plsX (BH2493): Fatty acid/phospholipid synthesis protein
  fabD (BH2492): Malonyl CoA-acyl carrier protein transacylase (EC 2.3.1.39)
  fabG (BH2491): 3-oxoacyl-[acyl-carrier protein] reductase (EC 1.1.1.100)
  acpA (BH2490): Acyl carrier protein
